(6E)-8-Hydroxygeranial (cpd21455) in ModelSEED biochemistry

formula C10H16O2, charge 0, mass 168.0; SMILES C/C(=C\CC/C(C)=C/C=O)CO; InChIKey WTWGQWLNUNSMGM-TXFIJWAUSA-N

Synonyms: (2E,6E)-8-hydroxy-3,7-dimethylocta-2,6-dienal; (E,E)-8-hydroxy-3,7-dimethylocta-2,6-dienal; 10-hydroxygeranial; trans,trans-8-hydroxy-3,7-dimethylocta-2,6-dienal

KEGG C20222; MetaCyc CPD-9977; ChEBI 64238

Formed in:
- NADP + 8-Hydroxygeraniol <=> NADPH + H+ + (6E)-8-Hydroxygeranial (rxn16766, EC 1.1.1.-, 1.1.1.324)
- NAD + 8-Hydroxygeraniol <=> NADH + H+ + (6E)-8-Hydroxygeranial (rxn54561)
Consumed in:
- NADP + (6E)-8-Hydroxygeranial <=> NADPH + H+ + 8-Oxogeranial (rxn16767, EC 1.1.1.-, 1.1.1.324)
- NAD + (6E)-8-Hydroxygeranial <=> NADH + H+ + 8-Oxogeranial (rxn36317, EC 1.1.1.71)